# KipR regulon

Organism: Bacillus licheniformis DSM 13
Source: RegPrecise 3
Regulator type: Transcription factor
Regulation mode: repressor
Size: 7 genes in 1 operons
Method: comparative genomics reconstruction; positions are relative to the first gene's start codon

Regulated operons:
- ycsF-ycsG-ycsI-kipI-kipA-kipR-lipC. Site: GTTCCGAAAATCGGAAC at -75 (score 6.3). Genes: ycsF (BLi00498): Lactam utilization protein; ycsG (BLi00499): Mn2+/Fe2+ transporter, NRAMP family; ycsI (BLi00500): Hypothetical protein; kipI (BLi00501): Kinase A inhibitor; kipA (BLi00502): Putative hydrolase subunit antagonist of KipI; kipR (BLi00503): Transcriptional regulator of initiation of developmental transcription at the onset of sporulation, IclR family; lipC (BLi00504): Lipolytic enzyme located in spore coat.

Biological process: Sporulation
Regulator family: IclR
Regulator locus tag: BLi00503
Regulog: KipR - Bacillales
